Organism: Homo sapiens
Source: Surfaceome, subclasses

Members (2):
KCNK18, KCNK5

Category: Channels;Two-p_K_channels;Voltage_gated_ion_channels